Curated chemical-gene interactions, Comparative Toxicogenomics Database (part 2 of 3)
Organism: Mus musculus

- TGFB1 protein inhibits the reaction [the compound results in increased expression of ITGAM protein] (PMID 26254549)
- [the compound co-treated with SNCA protein] results in decreased expression of KEAP1 protein (PMID 38016618)
- baicalin promotes the reaction [[the compound co-treated with SNCA protein] results in decreased expression of KEAP1 protein] (PMID 38016618)
- Chir 99021 inhibits the reaction [the compound results in decreased expression of LAMP1 protein] (PMID 30165626)
- Imatinib Mesylate inhibits the reaction [the compound results in decreased expression of LAMP1 protein] (PMID 30165626)
- Sodium Benzoate inhibits the reaction [the compound results in increased activity of LDHA protein] (PMID 34113786)
- MAOB protein results in increased abundance of the compound (PMID 23665943)
- [MAOB protein results in increased metabolism of 1-Methyl-4-phenyl-1,2,3,6-tetrahydropyridine] which results in increased abundance of the compound (PMID 23665943)
- [MAOB protein results in increased metabolism of 1-Methyl-4-phenyl-1,2,3,6-tetrahydropyridine] which results in increased chemical synthesis of the compound (PMID 19948168)
- Zonisamide inhibits the reaction [[MAOB protein results in increased metabolism of 1-Methyl-4-phenyl-1,2,3,6-tetrahydropyridine] which results in increased chemical synthesis of the compound] (PMID 19948168)
- Chir 99021 inhibits the reaction [the compound results in decreased expression of MAP1LC3A protein] (PMID 30165626)
- Imatinib Mesylate inhibits the reaction [the compound results in decreased expression of MAP1LC3A protein] (PMID 30165626)
- bis(3)-cognitin inhibits the reaction [the compound results in decreased activity of MEF2D protein] (PMID 22891246)
- the compound results in decreased expression of and results in decreased secretion of MIR200A mRNA (PMID 32016794)
- 2-(4-morpholinyl)-8-phenyl-4H-1-benzopyran-4-one inhibits the reaction [the compound results in increased expression of MMP9 mRNA] (PMID 19962414)
- Acetylcysteine inhibits the reaction [the compound results in increased expression of MMP9 mRNA] (PMID 19962414)
- Resveratrol inhibits the reaction [the compound results in increased expression of MPO protein] (PMID 23593274)
- sophoricoside inhibits the reaction [the compound results in increased phosphorylation of MTOR protein] (PMID 37741537)
- NDUFS4 gene mutant form results in increased susceptibility to the compound (PMID 18812510)
- [the compound co-treated with puerarin] affects the localization of NFE2L2 protein (PMID 32763437)
- [the compound co-treated with SNCA protein] results in increased expression of NFE2L2 protein (PMID 38016618)
- [baicalin co-treated with the compound co-treated with SNCA protein] affects the localization of NFE2L2 protein (PMID 38016618)
- baicalin inhibits the reaction [[benzyloxycarbonylleucyl-leucyl-leucine aldehyde co-treated with the compound co-treated with SNCA protein] results in increased ubiquitination of NFE2L2 protein] (PMID 38016618)
- baicalin promotes the reaction [[the compound co-treated with SNCA protein] results in increased expression of NFE2L2 protein] (PMID 38016618)
- baicalin promotes the reaction [[benzyloxycarbonylleucyl-leucyl-leucine aldehyde co-treated with the compound co-treated with SNCA protein] results in increased expression of NFE2L2 protein] (PMID 38016618)
- [benzyloxycarbonylleucyl-leucyl-leucine aldehyde co-treated with the compound co-treated with SNCA protein] results in increased expression of and results in increased ubiquitination of NFE2L2 protein (PMID 38016618)
- cinnamaldehyde inhibits the reaction [the compound results in decreased expression of NFE2L2 protein] (PMID 31187328)
- Curcumin inhibits the reaction [the compound results in decreased expression of NFE2L2 protein] (PMID 31187328)
- NFE2L2 gene mutant form results in increased susceptibility to the compound (PMID 12842875)
- NFE2L2 protein affects the reaction [baicalin inhibits the reaction [[the compound co-treated with SNCA protein] results in increased expression of NLRP3 protein]] (PMID 38016618)
- NFE2L2 protein affects the reaction [baicalin inhibits the reaction [[the compound co-treated with SNCA protein] results in increased expression of PYCARD protein]] (PMID 38016618)
- NFE2L2 protein affects the reaction [baicalin inhibits the reaction [[the compound co-treated with SNCA protein] results in increased phosphorylation of RELA protein]] (PMID 38016618)
- SB 216763 inhibits the reaction [the compound results in decreased expression of NFE2L2 protein] (PMID 31187328)
- [the compound co-treated with SNCA protein] results in increased expression of NLRP3 protein (PMID 38016618)
- baicalin inhibits the reaction [[the compound co-treated with SNCA protein] results in increased expression of NLRP3 protein] (PMID 38016618)
- salvianolic acid B inhibits the reaction [the compound results in increased expression of NLRP3 mRNA] (PMID 33994527)
- salvianolic acid B inhibits the reaction [the compound results in increased expression of NLRP3 protein] (PMID 33994527)
- 2-(4-morpholinyl)-8-phenyl-4H-1-benzopyran-4-one inhibits the reaction [TGFB1 protein inhibits the reaction [the compound results in increased expression of NOS2 protein]] (PMID 26254549)
- SB 203580 inhibits the reaction [TGFB1 protein inhibits the reaction [the compound results in increased expression of NOS2 protein]] (PMID 26254549)
- TGFB1 protein inhibits the reaction [the compound results in increased expression of NOS2 mRNA] (PMID 26254549)
- TGFB1 protein inhibits the reaction [the compound results in increased expression of NOS2 protein] (PMID 26254549)
- TGFBR1 protein promotes the reaction [TGFB1 protein inhibits the reaction [the compound results in increased expression of NOS2 protein]] (PMID 26254549)
- TLR4 protein affects the reaction [the compound results in increased secretion of NOS2 protein] (PMID 26881113)
- salvianolic acid B inhibits the reaction [the compound results in decreased expression of NQO1 mRNA] (PMID 33994527)
- salvianolic acid B inhibits the reaction [the compound results in decreased expression of NQO1 protein] (PMID 33994527)
- salvianolic acid B inhibits the reaction [the compound results in decreased expression of NRF1 mRNA] (PMID 33994527)
- salvianolic acid B inhibits the reaction [the compound results in decreased expression of NRF1 protein] (PMID 33994527)
- OTX2 protein results in decreased susceptibility to the compound (PMID 20573704)
- 8-phenyl-6a,7,8,9,9a,10-hexahydro-6H-isoindolo(5,6-g)quinoxaline-7,9-dione inhibits the reaction [the compound results in increased cleavage of PARP1 protein] (PMID 20946892)
- diethyl-1,3,6,8-tetrahydro-1,3,6,8-tetraoxobenzo(lmn)(3,8)phenanthroline-2,7-diacetate inhibits the reaction [the compound results in increased expression of PIN1 protein] (PMID 23754278)
- juglone inhibits the reaction [the compound results in increased expression of PIN1 protein] (PMID 23754278)
- PPT1 protein results in decreased susceptibility to the compound (PMID 27722792)
- TGFB1 protein inhibits the reaction [the compound results in increased expression of PTPRC protein] (PMID 26254549)
- [the compound co-treated with SNCA protein] results in increased expression of PYCARD protein (PMID 38016618)
- baicalin inhibits the reaction [[the compound co-treated with SNCA protein] results in increased expression of PYCARD protein] (PMID 38016618)
- [the compound co-treated with SNCA protein] results in increased phosphorylation of RELA protein (PMID 38016618)
- the compound results in increased expression of and affects the localization of RELA protein (PMID 31299241)
- baicalin inhibits the reaction [[the compound co-treated with SNCA protein] results in increased phosphorylation of RELA protein] (PMID 38016618)
- RPS6KB1 protein modified form results in decreased susceptibility to the compound (PMID 25680463)
- ULK1 protein promotes the reaction [the compound results in decreased phosphorylation of RPS6KB1 protein] (PMID 25680463)
- [ULK1 protein results in decreased phosphorylation of RPS6KB1 protein] which results in increased susceptibility to the compound (PMID 25680463)
- salvianolic acid B inhibits the reaction [the compound results in decreased expression of SIRT3 protein] (PMID 33994527)
- the compound analog inhibits the reaction [SLC22A3 protein results in increased uptake of Tetraethylammonium] (PMID 10966924)
- SLC22A3 protein affects the abundance of the compound (PMID 11390648)
- SLC22A3 protein results in increased uptake of the compound analog (PMID 10966924)
- [Desipramine binds to and results in decreased activity of SLC6A2 protein] which results in decreased susceptibility to the compound (PMID 20079841)
- harpagoside inhibits the reaction [the compound results in decreased activity of SLC6A3 protein] (PMID 22192054)
- [the compound co-treated with SNCA protein] results in increased expression of TNF mRNA (PMID 38016618)
- 3-Hydroxybutyric Acid affects the reaction [ZFP36 protein affects the reaction [the compound results in increased expression of SNCA protein]] (PMID 36435477)
- 3-Hydroxybutyric Acid inhibits the reaction [the compound results in increased expression of SNCA protein] (PMID 36435477)
- baicalin inhibits the reaction [[the compound co-treated with SNCA protein] results in increased expression of TNF mRNA] (PMID 38016618)
- cinnamaldehyde inhibits the reaction [the compound results in increased expression of SNCA protein] (PMID 31187328)
- Curcumin inhibits the reaction [the compound results in increased expression of SNCA protein] (PMID 31187328)
- ferrostatin-1 inhibits the reaction [the compound results in increased expression of SNCA protein] (PMID 36435477)
- SB 216763 inhibits the reaction [the compound results in increased expression of SNCA protein] (PMID 31187328)
- SNCA protein affects the susceptibility to the compound (PMID 20079841)
- ZFP36 protein affects the reaction [the compound results in increased expression of SNCA protein] (PMID 36435477)
- ZFP36 protein inhibits the reaction [the compound results in increased expression of SNCA protein] (PMID 36435477)
- mangiferin inhibits the reaction [the compound results in increased expression of SOD1 mRNA] (PMID 17433543)
- salvianolic acid B inhibits the reaction [the compound results in decreased expression of SOD1 protein] (PMID 33994527)
- Chir 99021 inhibits the reaction [the compound results in increased expression of SQSTM1 protein] (PMID 30165626)
- Imatinib Mesylate inhibits the reaction [the compound results in increased expression of SQSTM1 protein] (PMID 30165626)
- salvianolic acid B inhibits the reaction [the compound results in decreased expression of TFAM mRNA] (PMID 33994527)
- salvianolic acid B inhibits the reaction [the compound results in decreased expression of TFAM protein] (PMID 33994527)
- the compound promotes the reaction [YWHAQ protein binds to TFEB protein] (PMID 30165626)
- Chir 99021 affects the reaction [the compound affects the localization of TFEB protein] (PMID 30165626)
- Chir 99021 inhibits the reaction [the compound promotes the reaction [YWHAQ protein binds to TFEB protein]] (PMID 30165626)
- Imatinib Mesylate inhibits the reaction [the compound affects the localization of TFEB protein] (PMID 30165626)
- 2-(4-morpholinyl)-8-phenyl-4H-1-benzopyran-4-one inhibits the reaction [TGFB1 protein inhibits the reaction [the compound results in increased expression of and results in increased secretion of TNF protein]] (PMID 26254549)
- SB 203580 inhibits the reaction [TGFB1 protein inhibits the reaction [the compound results in increased expression of and results in increased secretion of TNF protein]] (PMID 26254549)
- TGFB1 protein inhibits the reaction [the compound results in increased expression of and results in increased secretion of TNF protein] (PMID 26254549)
- TGFB1 protein inhibits the reaction [the compound results in increased expression of TNF mRNA] (PMID 26254549)
- TGFBR1 protein promotes the reaction [TGFB1 protein inhibits the reaction [the compound results in increased expression of TNF protein]] (PMID 26254549)
- 3-Hydroxybutyric Acid affects the reaction [ZFP36 protein affects the reaction [the compound results in decreased expression of TH protein]] (PMID 36435477)
- 3-Hydroxybutyric Acid inhibits the reaction [the compound results in decreased expression of TH protein] (PMID 36435477)
- cinnamaldehyde inhibits the reaction [the compound results in decreased expression of TH protein] (PMID 31187328)
- Copper Sulfate inhibits the reaction [the compound results in decreased activity of TH protein] (PMID 20184101)
- Curcumin inhibits the reaction [the compound results in decreased expression of TH protein] (PMID 31187328)
- ferrostatin-1 inhibits the reaction [the compound results in decreased expression of TH protein] (PMID 36435477)
- Imatinib Mesylate inhibits the reaction [the compound results in decreased expression of TH protein] (PMID 30165626)
- SB 216763 inhibits the reaction [the compound results in decreased expression of TH protein] (PMID 31187328)
- ZFP36 protein affects the reaction [the compound results in decreased expression of TH protein] (PMID 36435477)
- ZFP36 protein inhibits the reaction [the compound results in decreased expression of TH protein] (PMID 36435477)
- TLR4 protein affects the reaction [the compound results in increased secretion of TNF protein] (PMID 26881113)
- the compound results in increased expression of and results in increased secretion of TNF protein (PMID 26254549, 31299241)
- Donepezil inhibits the reaction [the compound results in increased expression of TNF mRNA] (PMID 26114860)
- Donepezil inhibits the reaction [the compound results in increased expression of TNF protein] (PMID 26114860)
- Quercetin inhibits the reaction [the compound results in increased expression of TNF mRNA] (PMID 22919443)
- Quercetin inhibits the reaction [the compound results in increased expression of TNF protein] (PMID 22919443)
- sesamin inhibits the reaction [the compound results in increased expression of TNF mRNA] (PMID 22919443)
- sesamin inhibits the reaction [the compound results in increased expression of TNF protein] (PMID 22919443)
- TNF protein affects the susceptibility to the compound (PMID 15140182)
- TRP53 protein affects the susceptibility to the compound (PMID 23500530)
- TXN protein affects the susceptibility to the compound (PMID 16099847)
- 3-Hydroxybutyric Acid inhibits the reaction [the compound results in decreased expression of ZFP36 mRNA] (PMID 36435477)
- 3-Hydroxybutyric Acid inhibits the reaction [the compound results in decreased expression of ZFP36 protein] (PMID 36435477)
- ferrostatin-1 inhibits the reaction [the compound results in decreased expression of ZFP36 mRNA] (PMID 36435477)
- ferrostatin-1 inhibits the reaction [the compound results in decreased expression of ZFP36 protein] (PMID 36435477)

Effects on cell and tissue processes:
- [the compound results in increased positive regulation of peptidyl-serine phosphorylation] which results in increased activation of protein kinase B activity, in Cerebral Cortex, Neurons, Cells, Cultured (PMID 30734931)
- FKBP5 protein inhibits the reaction [PINK1 gene mutant form inhibits the reaction [[the compound results in increased positive regulation of peptidyl-serine phosphorylation] which results in increased activation of protein kinase B activity]], in Cerebral Cortex, Neurons, Cells, Cultured (PMID 30734931)
- PINK1 gene mutant form inhibits the reaction [[the compound results in increased positive regulation of peptidyl-serine phosphorylation] which results in increased activation of protein kinase B activity], in Cerebral Cortex, Neurons, Cells, Cultured (PMID 30734931)
- the compound results in increased apoptotic chromosome condensation, in Dopaminergic Neurons, Cell Line (PMID 27510327)
- the compound results in increased apoptotic DNA fragmentation, in Neurons, Cell Line, Tumor (PMID 23754278)
- PIN1 mutant form inhibits the reaction [the compound results in increased apoptotic DNA fragmentation], in Neurons, Cell Line, Tumor (PMID 23754278)
- the compound results in increased apoptotic process, in Neurons, Cell Line, Tumor (PMID 23754278)
- the compound results in increased apoptotic process, in Mesencephalon, Dopaminergic Neurons, Cell Line (PMID 34967706)
- the compound results in increased apoptotic process, in Neurons, Cell Line, Transformed (PMID 37822284)
- juglone inhibits the reaction [the compound results in increased apoptotic process], in Neurons, Cell Line, Tumor (PMID 23754278)
- MIAT affects the reaction [the compound results in increased apoptotic process], in Mesencephalon, Dopaminergic Neurons, Cell Line (PMID 34967706)
- the compound affects ATP metabolic process, in Neuroglia (PMID 32606391)
- [the compound affects ATP metabolic process] which results in decreased abundance of Adenosine Triphosphate, in Neuroglia (PMID 32606391)
- the compound inhibits the reaction [[IL4 protein affects ATP metabolic process] which results in increased abundance of Adenosine Triphosphate], in Neuroglia (PMID 32606391)
- [the compound affects the localization of TFEB protein] which results in decreased autophagosome-lysosome fusion, in Neurons, Cell Line (PMID 30165626)
- the compound results in decreased autophagosome-lysosome fusion, in Neurons, Cell Line (PMID 30165626)
- Chir 99021 inhibits the reaction [the compound results in decreased autophagosome-lysosome fusion], in Neurons, Cell Line (PMID 30165626)
- Imatinib Mesylate inhibits the reaction [[the compound affects the localization of TFEB protein] which results in decreased autophagosome-lysosome fusion], in Neurons, Cell Line (PMID 30165626)
- Imatinib Mesylate inhibits the reaction [the compound results in decreased autophagosome-lysosome fusion], in Neurons, Cell Line (PMID 30165626)
- the compound results in increased autophagy of mitochondrion, in Embryonic Structures, Neurons, Cells, Cultured (PMID 22872702)
- the compound results in decreased blastocyst formation, in Embryo, Mammalian (PMID 27037955)
- the compound results in increased cell death, in Embryonic Structures, Mesencephalon, Neurons, Hybridomas (PMID 10486196)
- the compound results in increased cell death, in Neurons, Cell Line, Tumor (PMID 20946892)
- the compound results in increased cell death, in Astrocytes (PMID 23665943)
- the compound results in increased cell death, in Substantia Nigra, Cell Line (PMID 25623535)
- the compound results in increased cell death, in Brain, Cell Line, Tumor (PMID 24933620)
- the compound results in increased cell death, in Embryo, Mammalian, Mesencephalon, Cells, Cultured (PMID 24991814)
- the compound results in increased cell death, in Embryo, Mammalian, Mesencephalon, Dopaminergic Neurons, Cells, Cultured (PMID 24991814)
- the compound results in increased cell death, in Substantia Nigra, Dopaminergic Neurons, Cell Line, Transformed (PMID 22891246)
- 8-phenyl-6a,7,8,9,9a,10-hexahydro-6H-isoindolo(5,6-g)quinoxaline-7,9-dione inhibits the reaction [the compound results in increased cell death], in Neurons, Cell Line, Tumor (PMID 20946892)
- AKT1 protein inhibits the reaction [the compound results in increased cell death], in Brain, Cell Line, Tumor (PMID 24933620)
- bis(3)-cognitin inhibits the reaction [the compound results in increased cell death], in Substantia Nigra, Dopaminergic Neurons, Cell Line, Transformed (PMID 22891246)
- Cycloheximide inhibits the reaction [the compound results in increased cell death], in Embryonic Structures, Mesencephalon, Neurons, Hybridomas (PMID 10486196)
- Dactinomycin inhibits the reaction [the compound results in increased cell death], in Embryonic Structures, Mesencephalon, Neurons, Hybridomas (PMID 10486196)
- Emetine inhibits the reaction [the compound results in increased cell death], in Embryonic Structures, Mesencephalon, Neurons, Hybridomas (PMID 10486196)
- GLRX protein inhibits the reaction [the compound results in increased cell death], in Brain, Cell Line, Tumor (PMID 24933620)
- myricitrin inhibits the reaction [the compound results in increased cell death], in Substantia Nigra, Cell Line (PMID 25623535)
- PARK7 protein affects the reaction [myricitrin inhibits the reaction [the compound results in increased cell death]], in Substantia Nigra, Cell Line (PMID 25623535)
- salvianolic acid B inhibits the reaction [the compound results in increased cell death], in Embryo, Mammalian, Mesencephalon, Cells, Cultured (PMID 24991814)
- salvianolic acid B inhibits the reaction [the compound results in increased cell death], in Embryo, Mammalian, Mesencephalon, Dopaminergic Neurons, Cells, Cultured (PMID 24991814)
- the compound results in decreased cell population proliferation, in Embryonic Structures, Neurons, Cells, Cultured (PMID 22872702)
- the compound results in decreased cell population proliferation, in Brain, Cell Line, Tumor (PMID 24933620)
- PRKN protein inhibits the reaction [the compound results in decreased cell population proliferation], in Embryonic Structures, Neurons, Cells, Cultured (PMID 22872702)
- the compound inhibits the reaction [IL4 protein results in increased cellular metabolic process], in Neuroglia (PMID 32606391)
- the compound results in decreased cellular metabolic process, in Neuroglia (PMID 32606391)
- the compound results in decreased cellular metabolic process, in Dopaminergic Neurons, Cell Line (PMID 36435477, 37741537)
- the compound results in decreased cellular metabolic process, in Mesencephalon, Dopaminergic Neurons, Cell Line (PMID 34967706)
- the compound results in decreased cellular metabolic process, in Neurons, Cell Line, Transformed (PMID 37822284)
- 3-Hydroxybutyric Acid affects the reaction [ZFP36 protein affects the reaction [the compound results in decreased cellular metabolic process]], in Dopaminergic Neurons, Cell Line (PMID 36435477)
- 3-Hydroxybutyric Acid inhibits the reaction [the compound results in decreased cellular metabolic process], in Dopaminergic Neurons, Cell Line (PMID 36435477)
- ACSL4 protein affects the reaction [the compound results in decreased cellular metabolic process], in Dopaminergic Neurons, Cell Line (PMID 36435477)
- ferrostatin-1 inhibits the reaction [the compound results in decreased cellular metabolic process], in Dopaminergic Neurons, Cell Line (PMID 36435477)
- MIAT affects the reaction [the compound results in decreased cellular metabolic process], in Mesencephalon, Dopaminergic Neurons, Cell Line (PMID 34967706)
- sophoricoside inhibits the reaction [the compound results in decreased cellular metabolic process], in Dopaminergic Neurons, Cell Line (PMID 37741537)
- ZFP36 protein affects the reaction [the compound results in decreased cellular metabolic process], in Dopaminergic Neurons, Cell Line (PMID 36435477)
- ZFP36 protein affects the reaction [ACSL4 protein affects the reaction [the compound results in decreased cellular metabolic process]], in Dopaminergic Neurons, Cell Line (PMID 36435477)
- ZFP36 protein inhibits the reaction [the compound results in decreased cellular metabolic process], in Dopaminergic Neurons, Cell Line (PMID 36435477)
- the compound results in increased cellular response to DNA damage stimulus, in Substantia Nigra, Dopaminergic Neurons, Cell Line, Transformed (PMID 22891246)
- bis(3)-cognitin inhibits the reaction [the compound results in increased cellular response to DNA damage stimulus], in Substantia Nigra, Dopaminergic Neurons, Cell Line, Transformed (PMID 22891246)
- the compound results in increased chromosome condensation, in Dopaminergic Neurons, Cell Line (PMID 26300475)
- [the compound co-treated with SNCA protein] results in increased detection of oxidative stress, in Microglia, Cell Line, Transformed (PMID 38016618)
- [[the compound co-treated with SNCA protein] results in increased detection of oxidative stress] which results in increased abundance of Malondialdehyde, in Microglia, Cell Line, Transformed (PMID 38016618)
- [[the compound co-treated with SNCA protein] results in increased detection of oxidative stress] which results in increased abundance of Nitric Oxide, in Microglia, Cell Line, Transformed (PMID 38016618)
- [[the compound co-treated with SNCA protein] results in increased detection of oxidative stress] which results in increased abundance of Reactive Oxygen Species, in Microglia, Cell Line, Transformed, Intracellular Space (PMID 38016618)
- the compound results in increased detection of oxidative stress, in Substantia Nigra, Dopaminergic Neurons, Cell Line, Transformed (PMID 22891246)
- the compound results in increased detection of oxidative stress, in Mesencephalon, Dopaminergic Neurons, Cell Line (PMID 34967706)
- [the compound results in increased detection of oxidative stress] which results in decreased abundance of Glutathione, in Mesencephalon, Dopaminergic Neurons, Cell Line (PMID 34967706)
- [the compound results in increased detection of oxidative stress] which results in increased abundance of Malondialdehyde, in Mesencephalon, Dopaminergic Neurons, Cell Line (PMID 34967706)
- [the compound results in increased detection of oxidative stress] which results in increased abundance of Reactive Oxygen Species, in Mesencephalon, Dopaminergic Neurons, Cell Line (PMID 34967706)
- baicalin inhibits the reaction [[[the compound co-treated with SNCA protein] results in increased detection of oxidative stress] which results in increased abundance of Malondialdehyde], in Microglia, Cell Line, Transformed (PMID 38016618)
- baicalin inhibits the reaction [[[the compound co-treated with SNCA protein] results in increased detection of oxidative stress] which results in increased abundance of Nitric Oxide], in Microglia, Cell Line, Transformed (PMID 38016618)
- baicalin inhibits the reaction [[[the compound co-treated with SNCA protein] results in increased detection of oxidative stress] which results in increased abundance of Reactive Oxygen Species], in Microglia, Cell Line, Transformed, Intracellular Space (PMID 38016618)
- bis(3)-cognitin inhibits the reaction [the compound results in increased detection of oxidative stress], in Substantia Nigra, Dopaminergic Neurons, Cell Line, Transformed (PMID 22891246)
- MIAT affects the reaction [[the compound results in increased detection of oxidative stress] which results in decreased abundance of Glutathione], in Mesencephalon, Dopaminergic Neurons, Cell Line (PMID 34967706)
- MIAT affects the reaction [[the compound results in increased detection of oxidative stress] which results in increased abundance of Malondialdehyde], in Mesencephalon, Dopaminergic Neurons, Cell Line (PMID 34967706)
- MIAT affects the reaction [[the compound results in increased detection of oxidative stress] which results in increased abundance of Reactive Oxygen Species], in Mesencephalon, Dopaminergic Neurons, Cell Line (PMID 34967706)
- NFE2L2 protein affects the reaction [baicalin inhibits the reaction [[[the compound co-treated with SNCA protein] results in increased detection of oxidative stress] which results in increased abundance of Malondialdehyde]], in Microglia, Cell Line, Transformed (PMID 38016618)
- NFE2L2 protein affects the reaction [baicalin inhibits the reaction [[[the compound co-treated with SNCA protein] results in increased detection of oxidative stress] which results in increased abundance of Nitric Oxide]], in Microglia, Cell Line, Transformed (PMID 38016618)
- NFE2L2 protein affects the reaction [baicalin inhibits the reaction [[[the compound co-treated with SNCA protein] results in increased detection of oxidative stress] which results in increased abundance of Reactive Oxygen Species]], in Microglia, Cell Line, Transformed, Intracellular Space (PMID 38016618)
- the compound affects dopamine metabolic process, in Substantia Nigra (PMID 29566083)
- [the compound affects dopamine metabolic process] which results in decreased abundance of 3,4-Dihydroxyphenylacetic Acid, in Substantia Nigra (PMID 29566083)

Compound: 1-Methyl-4-phenylpyridinium (MeSH D015655)
